MNXR143280: Phosphatidate cytidylyltransferase

Reaction: 100 CTP (MNXM1103718) + 1 2 diacyl sn glycerol 3 phosphate (MNXM163072) = 100 diphosphate (MNXM11) + CDPdiacylglycerol B subtilis (MNXM163773)
Not balanced or not checked.
Compounds:
- CTP (MNXM1103718; chebi:37563), C9H12N3O14P3, charge -4, SMILES NC1=NC(=O)N([C@@H]2O[C@H](COP(=O)([O-])OP(=O)([O-])OP(=O)([O-])[O-])[C@@H](O)[C@H]2O)C=C1
- 1 2 diacyl sn glycerol 3 phosphate (MNXM163072; biggM:12dag3p_BS)
- diphosphate (MNXM11; chebi:33019), HO7P2, charge -3, SMILES [H]OP(=O)([O-])OP(=O)([O-])[O-]
- CDPdiacylglycerol B subtilis (MNXM163773; biggM:cdpdag_BS)

The same reaction in each source database:
- BiGG PHCYT_BS (Phosphatidate cytidylyltransferase): Diphosphate + 0.01 CDPdiacylglycerol  B subtilis  C4336H7772N300O1500P200 = CTP C9H12N3O14P3 + H+ + 0.01 1 2 diacyl sn glycerol 3 phosphate C3436H6572O800P100
